DUMP biosynthesis in Flavobacterium johnsoniae (strain ATCC 17061 / DSM 2064 / JCM 8514 / BCRC 14874 / CCUG 350202 / NBRC 14942 / NCIMB 11054 / UW101) (Cytophaga johnsonae)

Class: Pyrimidine metabolism

Sub-pathway: dUMP from dCTP (dUTP route)
Step 2 of 2: Deoxyuridine 5'-triphosphate nucleotidohydrolase, gene dut (Fjoh_1063), UniProt A5FL22, EC 3.6.1.23
  dUTP + H2O = dUMP + diphosphate + H(+) [RHEA:10248]
  Cofactors: Mg(2+)
  Evidence for the pathway: by sequence model
